Candidate Homo sapiens genes, from OCR of the figure and alias matching: PDGFRB, PDGFRA, PDGFA, PDGFB, PDGFC, PDGFD, PIK3CA, PIK3CB, PIK3CD, PIK3CG, PIK3R3, PIK3R4, PIK3R5, PIK3R6, PIK3R1, PIK3R2, HIF1A, EPAS1, HIF3A, AKT1, AKT2, AKT3, MTOR, LPA, ARNT, ARNT2, BMAL1

Caption: Overview of the signaling pathways involved in AVF dysfunction and potential therapeutic molecular targets. Taking VSMC as an example, after AVF surgery, PDGF secreted by ECs and other cells binds to PDGFR on the cell membrane of VSMC, which activates the intracellular PI3K/AKT/mTOR signaling pathway and leads to increased expression of genes related to proliferation, differentiation, and regulation of ECM. PDGFR inhibitor and rapamycin can inhibit PDGFR and mTOR to protect AVF. At the same time, in cells with activated PI3K/AKT/mTOR signaling pathway, the protein level and activity of HIF-α are increased. In addition, the hypoxia environment caused by AVF surgery causes HIF-α to enter the nucleus and combine with HIF-β to form a complex to obtain transcriptional activity, which binds to the hypoxia-responsive element consensus sequence on the promoter of target genes to activate the expression of genes related to cell proliferation and angiogenesis. Bortezomib and oxygen therapy inhibit HIF-α activity and nuclear translocation, thereby inhibiting neointimal formation. Vascular injury and ischemia–reperfusion injury activate the oxidative stress response, which oxidizes LDL to ox-LDL and is taken up by VSMC. LPA released by ox-LDL regulates PPAR-γ activity and thus affects the proliferation and apoptosis of VSMC. Statins and pioglitazone protect AVF, respectively, by reducing LDL levels and activating PPAR pathway levels
Paper: The Pathological Mechanisms and Therapeutic Molecular Targets in Arteriovenous Fistula Dysfunction. Ruiwei Yan, et al. Int J Mol Sci. 2024 Sep;25(17). PMC11395150, F3
Pathway figure: Signaling pathways involved in AVF dysfunction and potential therapeutic molecular targets
